PLC-gamma-1-SLP-76-SOS1-LAT complex

Organism: Homo sapiens

Subunits
Linker for activation of T-cells family member 1 (LAT, UniProt O43561). Required for TCR (T-cell antigen receptor)- and pre-TCR- mediated signaling, both in mature T-cells and during their development. Involved in FCGR3 (low affinity immunoglobulin gamma Fc region receptor III)-mediated signaling in natural killer cells and FCER1 (high affinity immunoglobulin epsilon receptor)-mediated signaling in mast cells. Couples activation of these receptors and their associated kinases with distal intracellular events such as mobilization of intracellular calcium stores, PKC activation, MAPK activation or cytoskeletal reorganization through the recruitment of PLCG1, GRB2, GRAP2, and other signaling molecules
Lymphocyte cytosolic protein 2 (LCP2, UniProt Q13094)
1-phosphatidylinositol 4,5-bisphosphate phosphodiesterase gamma-1 (PLCG1, UniProt P19174), EC 3.1.4.11. Mediates the production of the second messenger molecules diacylglycerol (DAG) and inositol 1,4,5-trisphosphate (IP3). Plays an important role in the regulation of intracellular signaling cascades. Becomes activated in response to ligand-mediated activation of receptor-type tyrosine kinases, such as PDGFRA, PDGFRB, FGFR1, FGFR2, FGFR3 and FGFR4. Plays a role in actin reorganization and cell migration.
Son of sevenless homolog 1 (SOS1, UniProt Q07889). Promotes the exchange of Ras-bound GDP by GTP